EC 3.2.2.n1: cytokinin riboside 5'-monophosphate phosphoribohydrolase

Reaction catalysed:
- N(6)-(dimethylallyl)adenosine 5'-phosphate + H2O = N(6)-dimethylallyladenine + D-ribose 5-phosphate
- 9-ribosyl-trans-zeatin 5'-phosphate + H2O = trans-zeatin + D-ribose 5-phosphate
Comments:
- The enzyme, isolated from plants, is involved in the activation of cytokinins (such as N(6)-(dimethylallyl)adenine and trans-zeatin) plant hormones that are important for meristem activity.
Class: Hydrolases (EC 3.-.-.-) > Glycosylases (EC 3.2.-.-) > Hydrolyzing N-glycosyl compounds (EC 3.2.2.-)
Rhea reactions: N(6)-(dimethylallyl)adenosine 5'-phosphate + H2O = N(6)-dimethylallyladenine + D-ribose 5-phosphate (RHEA:48560); 9-ribosyl-trans-zeatin 5'-phosphate + H2O = trans-zeatin + D-ribose 5-phosphate (RHEA:48564)
Pathways recorded on its proteins:
- Secondary metabolite biosynthesis (1)

Swiss-Prot proteins (25 in 7 organisms):
- Arabidopsis thaliana (Mouse-ear cress): LOG1 (Q8RUN2), LOG2 (Q5BPS0), LOG3 (Q8L8B8), LOG4 (Q9LFH3), LOG5 (Q8LBB7), LOG6 (Q9LYV8), LOG7 (Q8GW29), LOG8 (Q84MC2), LOG9 (Q9XH06)
- Fusarium pseudograminearum (strain CS3096) (Wheat and barley crown-rot fungus): FCK1 (K3VH30)
- Mycobacterium marinum (strain ATCC BAA-535 / M): MMAR_4233 (B2HS63)
- Mycobacterium tuberculosis (strain ATCC 25618 / H37Rv): log (O05306)
- Oryza sativa subsp. japonica (Rice): LOGL1 (Q8LR50), LOGL2 (B9F166), LOGL3 (Q8H7U8), LOGL4 (Q851C7), LOGL5 (Q84M85), LOGL6 (Q0JBP5), LOGL7 (Q5TKP8), LOGL8 (Q0DFG8), LOGL9 (B7E7M8), LOGL10 (Q7XDB8), LOG (Q5ZC82)
- Pseudomonas aeruginosa (strain ATCC 15692 / DSM 22644 / CIP 104116 / JCM 14847 / LMG 12228 / 1C / PRS 101 / PAO1): PA4923 (P48636)
- Rhodococcoides fascians (Rhodococcus fascians): fas6 (P46378)
